SPModule-PGLYRP1/HSP701A
GO-CAM causal activity model. Organism: Homo sapiens.
Gene products: HSPA1A, HSPA9, HSPBP1, PGLYRP1, TNFRSF1A

Activities:
1. molecular sequestering activity, enabled by HSPBP1 [direct assay: PMID 21247889]
   input: PGLYRP1 [PMID 21247889]; HSPA9 [PMID 21247889]
   occurs in: extracellular region [PMID 16827227]
   directly negatively regulates (-) step 2 (PGLYRP1 Hsp70 protein binding) [direct assay: PMID 21247889]

2. Hsp70 protein binding, enabled by PGLYRP1 [direct assay: PMID 14585845]
   input: HSPA9 [PMID 14585845]
   occurs in: extracellular region [PMID 14585845]
   directly positively regulates (+) step 3 (HSPA1A receptor ligand activity) [direct assay: PMID 14585845]

3. receptor ligand activity, enabled by HSPA1A [direct assay: PMID 26183779]
   occurs in: extracellular region [PMID 26183779]
   directly positively regulates (+) step 4 (TNFRSF1A tumor necrosis factor receptor activity) [direct assay: PMID 26183779]

4. tumor necrosis factor receptor activity, enabled by TNFRSF1A [direct assay: PMID 26183779]
   occurs in: cell surface [PMID 22801493]